EC 3.4.23.46: memapsin 2 (BRENDA) (part 3 of 10)
Reaction: broad endopeptidase specificity. Cleaves Glu-Val-Asn-Leu-/-Asp-Ala-Glu-Phe in the Swedish variant of Alzheimer's amyloid precursor protein

Machauer, R.; Laumen, K.; Veenstra, S.; Rondeau, J.M.; Tintelnot-Blomley, M.; Betschart, C.; Jaton, A.L.; Desrayaud, S.; Staufenbiel, M.; Rabe, S.; Paganetti, P.; Neumann, U. Macrocyclic peptidomimetic beta-secretase (BACE-1) inhibitors with activity in vivo (2009), Bioorg. Med. Chem. Lett., 19, 1366-1370.
Organisms: Homo sapiens, Mus musculus
Protein: BACE1 (P56817) [Homo sapiens]
Inhibitors (-): (3S,14R,16S)-16-[(1R)-1-hydroxy-2-([3-(1-methylethyl)benzyl]amino)ethyl]-3,4,14-trimethyl-1,4-diazacyclohexadecane-2,5-dione (60fold preference for beta-secretase over cathepsin D) [Homo sapiens]; (3S,14R,16S)-16-[(1R)-1-hydroxy-2-([3-(1-methylethyl)benzyl]amino)ethyl]-3,4,14-trimethyl-1,4-diazacyclohexadecane-2,5-dione (inhibition of beta-secretase in the brain of amyloid precursor protein 51/16 transgenic mice after intravenous application) [Mus musculus]; (3S,14R,16S)-16-[(1S)-2-[[(1R)-3,3-dimethyl-7-(1-methylethyl)-1,2,3,4-tetrahydronaphthalen-1-yl]amino]-1-hydroxyethyl]-3,4,14-trimethyl-1,4-diazacyclohexadecane-2,5-dione (inhibitory similarly to beta-sectretase and cathepsin D) [Homo sapiens]; (3S,14R,16S)-16-[(1S)-2-[[(1R)-3,3-dimethyl-7-(1-methylethyl)-1,2,3,4-tetrahydronaphthalen-1-yl]amino]-1-hydroxyethyl]-3,4,14-trimethyl-1,4-diazacyclohexadecane-2,5-dione (inhibition of beta-secretase in the brain of amyloid precursor protein 51/16 transgenic mice after oral application) [Mus musculus]
IC50: 0.000002 mM for (3S,14R,16S)-16-[(1S)-2-[[(1R)-3,3-dimethyl-7-(1-methylethyl)-1,2,3,4-tetrahydronaphthalen-1-yl]amino]-1-hydroxyethyl]-3,4,14-trimethyl-1,4-diazacyclohexadecane-2,5-dione [Homo sapiens]; 0.000022 mM for (3S,14R,16S)-16-[(1R)-1-hydroxy-2-([3-(1-methylethyl)benzyl]amino)ethyl]-3,4,14-trimethyl-1,4-diazacyclohexadecane-2,5-dione [Homo sapiens]
Crystal structure: in complex with inhibitor (3S,14R,16S)-16-[(1R)-1-hydroxy-2-([3-(1-methylethyl)benzyl]amino)ethyl]-3,4,14-trimethyl-1,4-diazacyclohexadecane-2,5-dione. The lipophilic isopropylbenzyl moiety of inhibitor is bound into the P2' subsite, lined on one side by the flap residues Val69, Pro70, Tyr71 and Thr72 and, on the other side, by Tyr198. In addition to hydrophobic contacts to Ser35, Val69, Tyr71 and Tyr198, this P' group is rather rigid, the position and orientation of the benzyl ring is not optimal for strong pi-stacking interactions with either Tyr71 or Tyr198 [Homo sapiens]
Cloning: expression in Escherichia coli [Homo sapiens]

Steele, T.G.; Hills, I.D.; Nomland, A.A.; de Leon, P.; Allison, T.; McGaughey, G.; Colussi, D.; Tugusheva, K.; Haugabook, S.J.; Espeseth, A.S.; Zuck, P.; Graham, S.L.; Stachel, S.J. Identification of a small molecule beta-secretase inhibitor that binds without catalytic aspartate engagement (2009), Bioorg. Med. Chem. Lett., 19, 17-20.
Organisms: Homo sapiens
Inhibitors (-): N-(2-methyl-5-[(6-phenylpyrimidin-4-yl)amino]phenyl)methanesulfonamide; N-(5-([6-(4-(N,N-dimethyl)aminophenyl)pyrimidin-4-yl]amino)-2-methylphenyl)-N-methylmethanesulfonamide; N-(5-[[6-(2,3-dihydro-1,4-benzodioxin-6-yl)pyrimidin-4-yl]amino]-2-methylphenyl)-N-methylmethanesulfonamide
IC50: 0.015 mM for N-(5-([6-(4-(N,N-dimethyl)aminophenyl)pyrimidin-4-yl]amino)-2-methylphenyl)-N-methylmethanesulfonamide; 0.021 mM for N-(5-[[6-(2,3-dihydro-1,4-benzodioxin-6-yl)pyrimidin-4-yl]amino]-2-methylphenyl)-N-methylmethanesulfonamide; 0.024 mM for N-(2-methyl-5-[(6-phenylpyrimidin-4-yl)amino]phenyl)methanesulfonamide
Crystal structure: in complex with inhibitor N-[2-methyl-5-[(6-phenylpyrimidin-4-yl)amino]phenyl]methanesulfonamide. The catalytic aspartate residues in the acitve site are not engaged in inhibitor binding
Cloning: expression in Escherichia coli

Yu, C.J.; Wang, W.Z.; Liu, W. beta-Secretase inhibitor increases amyloid-beta precursor protein level in rat brain cortical primary neurons induced by okadaic acid (2008), Chin. Med. Sci., 121, 1439-1444.
Organisms: Rattus norvegicus
Substrates and products: amyloid precursor protein + H2O -> fragments of amyloid precursor protein
Inhibitors (-): BACEi-II (inhibition may protect neurons from death induced by okadaic acid); beta-secretase inhibitor-II
Source tissue: brain; cerebral cortical neuron; neuron (primary culture of cortical neuron); primary culture (of cortical neuron)
Application: pharmacology (inhibition of BACE1 may protect neurons from death induced by okadaic acid. Because of increased accumulation of amyloid beta precursor protein in neurons after okadaic acid treatment, more amyloid beta precursor protein turns to be cleaved by beta-secretase, producing neurotoxic beta-C-terminal fragment)
Names used: BACE1; beta-secretase

Wu, G.; Sankaranarayanan, S.; Tugusheva, K.; Kahana, J.; Seabrook, G.; Shi, X.P.; King, E.; Devanarayan, V.; Cook, J.J.; Simon, A.J. Decrease in age-adjusted cerebrospinal fluid beta-secretase activity in Alzheimer's subjects (2008), Clin. Biochem., 41, 986-996.
Organisms: Homo sapiens, Macaca mulatta
Substrates and products: biotin-KTEEISEVNFEVEFR + H2O -> biotin-KTEEISEVNF + EVEFR [Homo sapiens, Macaca mulatta]
Source tissue: cerebrospinal fluid [Homo sapiens, Macaca mulatta]; cerebrospinal fluid (development of assay for cerebrospinal fluid beta-secretase-1 activity with sensitivity down to 1 pM of recombinant enzyme. Endogenous secretase-1 enzyme appears to exist as a C-terminally truncated protein. A small cohort of human subjects displays age-dependent increase in cerebrospinal fluid beta-secretase-1 activity. In Alzheimer's disease subjects, a significant decline in age-adjusted cerebrospinal fluid beta-secretase-1 activity is observed) [Homo sapiens]
Cloning: expressed in HEK-293 cells [Homo sapiens, Macaca mulatta]
Application: analysis (development of robust assay for cerebrospinal fluid beta-secretase-1 activity with sensitivity down to 1 pM of recombinant enzyme) [Homo sapiens]; medicine (a small cohort of human subjects displays age-dependent increase in cerebrospinal fluid beta-secretase-1 activity. In Alzheimer's disease subjects, a significant decline in age-adjusted cerebrospinal fluid beta-secretase-1 activity is observed) [Homo sapiens]; medicine (BACE-1 activity is a potential biomarker in human Alzheimer's disease) [Homo sapiens]
Names used: BACE-1 [Homo sapiens, Macaca mulatta]; beta-secretase-1 [Homo sapiens, Macaca mulatta]

Miyoshi, K.; Ohyagi, Y.; Sakae, N.; Motomura, K.; Ma, L.; Taniwaki, T.; Furuya, H.; Tabira, T.; Kira, J. Enhancement of activation of caspases by presenilin 1 gene mutations and its inhibition by secretase inhibitors (2009), J. Alzheimers Dis., 16, 551-564.
Organisms: Homo sapiens
Inhibitors (-): in presenilin 1 mutants I143T or G384A, acceleration of apoptosis, elevation of caspase 3/7 activity, and significant increases in caspase-4, caspase-8, and caspase-9 activities during apoptosis are observed,. Treatment with a beta-secretase inhibitor significantly attenuates the effects of the presenilin 1 mutants on caspase 3/7 activation and recovers cell viability
Source tissue: SH-SY5Y cell

Ma, L.; Ohyagi, Y.; Miyoshi, K.; Sakae, N.; Motomura, K.; Taniwaki, T.; Furuya, H.; Takeda, K.; Tabira, T.; Kira, J. Increase in p53 protein levels by presenilin 1 gene mutations and its inhibition by secretase inhibitors (2009), J. Alzheimers Dis., 16, 565-575.
Organisms: Homo sapiens
Inhibitors (-): in presenilin 1 mutants I143T or G384A after treatment with apoptosis-inducing agents, increasing levels of p53 protein are enhanced. Treatment with a beta-secretase inhibitor counteracts the increases in the p53 protein levels
Source tissue: SH-SY5Y cell

Grimm, M.O.; Grimm, H.S.; Tomic, I.; Beyreuther, K.; Hartmann, T.; Bergmann, C. Independent inhibition of Alzheimer disease beta- and gamma-secretase cleavage by lowered cholesterol levels (2008), J. Biol. Chem., 283, 11302-11311.
Organisms: Homo sapiens
Inhibitors (-): cholesterol depletion within the cellular context inhibits both beta-secretase and gamma-secretase additively and independently from each other. The parallel and additive inhibition may indicate an intrinsic cross-talk between Alzheimer disease-related amyloid precursor protein processing, amyloid precursor protein function, and lipid biology; cyclodextrin does not affect the protein levels of BACE I
Source tissue: SH-SY5Y cell
Application: medicine (cholesterol depletion within the cellular context inhibits both beta-secretase and gamma-secretase additively and independently from each other. The parallel and additive inhibition may indicate an intrinsic cross-talk between Alzheimer disease-related amyloid precursor protein processing, amyloid precursor protein function, and lipid biology)
Names used: BACE I; beta-secretase

Hook, V.Y.; Kindy, M.; Hook, G. Inhibitors of cathepsin B improve memory and reduce beta-amyloid in transgenic Alzheimer disease mice expressing the wild-type, but not the Swedish mutant, beta-secretase site of the amyloid precursor protein (2008), J. Biol. Chem., 283, 7745-7753.
Organisms: Mus musculus
Protein: London APP transgenic mouse model of Alzheimer's disease that expresses human amyloid precursor protein containing the wild-type beta-secretase site
Substrates and products: BACE 1 does not cleave Z-Val-Lys-Met-7-amido-4-methylcoumarin; Z-Val-Asn-Leu-7-amido-4-methylcoumarin + H2O -> Z-Val-Asn-Leu + 7-amino-4-methylcoumarin
Inhibitors (-): CA074Me (treatment of London APP transgenic mouse model of Alzheimer's disease that expresses human amyloid precursor protein containing the wild-type beta-secretase site results in substantial improvement in memory deficit assessed by the Morris water maze test. Improved memory function is accompanied by reduced amyloid plaque load, decreased amyloid beta40 and amyloid beta42, and reduced C-terminal beta-secretase fragment derived from amyloid precursor protein by beta-secretase. Inhibitor has no effects on any of these parameters in mice expressing the Swedish mutant beta-secretase site of amyloid precursor protein); E64d (treatment of London APP transgenic mouse model of Alzheimer's disease that expresses human amyloid precursor protein containing the wild-type beta-secretase site results in substantial improvement in memory deficit assessed by the Morris water maze test. Improved memory function is accompanied by reduced amyloid plaque load, decreased amyloid beta40 and amyloid beta42, and reduced C-terminal beta-secretase fragment derived from amyloid precursor protein by beta-secretase. Inhibitor has no effects on any of these parameters in mice expressing the Swedish mutant beta-secretase site of amyloid precursor protein)
Specific activity: 0.01 µmol/min/mg (using Z-Val-Asn-Leu-7-amido-4-methylcoumarin as substrate); 0.02 µmol/min/mg
Source tissue: brain
Application: pharmacology (treatment of London APP transgenic mouse model of Alzheimer's disease that expresses human amyloid precursor protein containing the wild-type beta-secretase site with inhibitors CA074Me or E64d results in substantial improvement in memory deficit assessed by the Morris water maze test. Improved memory function is accompanied by reduced amyloid plaque load, decreased amyloid beta40 and amyloid beta42, and reduced C-terminal beta-secretase fragment derived from amyloid precursor protein by beta-secretase. Inhibitor hHas no effects on any of these parameters in mice expressing the Swedish mutant beta-secretase site of amyloid precursor protein)
Names used: BACE 1; beta-secretase

Barrow, J.C.; Stauffer, S.R.; Rittle, K.E.; Ngo, P.L.; Yang, Z.; Selnick, H.G.; Graham, S.L.; Munshi, S.; McGaughey, G.B.; Holloway, M.K.; Simon, A.J.; Price, E.A.; Sankaranarayanan, S.; Colussi, D.; Tugusheva, K.; Lai, M.T.; Espeseth, A.S.; Xu, M.; Huang, Q.; Wolfe, A.; Pietrak, B.; Zuck, P.; Levorse, D.A.; Haz, H.a.z.u. Discovery and X-ray crystallographic analysis of a spiropiperidine iminohydantoin inhibitor of beta-secretase (2008), J. Med. Chem., 51, 6259-6262.
Organisms: Homo sapiens
Inhibitors (-): 4-(cyclohexylamino)-1-(4-fluorobenzyl)-8-[(2'-methylbiphenyl-4-yl)methyl]-1,3,8-triazaspiro[4.5]dec-3-en-2-one; 4-[8-benzyl-4-(cyclohexylamino)-2-oxo-1,3,8-triazaspiro[4.5]dec-3-en-1-yl]benzamide; 8-(biphenyl-4-ylmethyl)-4-(cyclohexylamino)-1-(4-fluorobenzyl)-1,3,8-triazaspiro[4.5]dec-3-en-2-one; 8-benzyl-4-(cyclohexylamino)-1-(3-fluorophenyl)-1,3,8-triazaspiro[4.5]dec-3-en-2-one; N-(4-([4-(cyclohexylamino)-1-(3-fluorophenyl)-2-oxo-1,3,8-triazaspiro[4.5]dec-3-en-8-yl]methyl)phenyl)acetamide
IC50: 0.00011 mM for 4-(cyclohexylamino)-1-(4-fluorobenzyl)-8-[(2'-methylbiphenyl-4-yl)methyl]-1,3,8-triazaspiro[4.5]dec-3-en-2-one; 0.0028 mM for N-(4-([4-(cyclohexylamino)-1-(3-fluorophenyl)-2-oxo-1,3,8-triazaspiro[4.5]dec-3-en-8-yl]methyl)phenyl)acetamide; 0.0046 mM for 8-(biphenyl-4-ylmethyl)-4-(cyclohexylamino)-1-(4-fluorobenzyl)-1,3,8-triazaspiro[4.5]dec-3-en-2-one; 0.008 mM for 4-[8-benzyl-4-(cyclohexylamino)-2-oxo-1,3,8-triazaspiro[4.5]dec-3-en-1-yl]benzamide; 0.011 mM for 8-benzyl-4-(cyclohexylamino)-1-(3-fluorophenyl)-1,3,8-triazaspiro[4.5]dec-3-en-2-one
Crystal structure: in complex with inhibitor N-(4-([4-(cyclohexylamino)-1-(3-fluorophenyl)-2-oxo-1,3,8-triazaspiro[4.5]dec-3-en-8-yl]methyl)phenyl)acetamide. Inhibitor interacts with the catalytic residues via bridging water molecules
Cloning: expression in Escherichia coli

Liu, W.W.; Todd, S.; Coulson, D.T.; Irvine, G.B.; Passmore, A.P.; McGuinness, B.; McConville, M.; Craig, D.; Johnston, J.A. A novel reciprocal and biphasic relationship between membrane cholesterol and beta-secretase activity in SH-SY5Y cells and in human platelets (2009), J. Neurochem., 108, 341-349.
Organisms: Homo sapiens
Source tissue: blood platelet (membrane cholesterol significantly influences membrane beta-secretase activity in a biphasic manner, with positive correlations at higher membrane cholesterol levels, and negative correlations at lower membrane cholesterol levels. Platelets from individuals with Alzheimer's disease or mild cognitive impairment are significantly more likely to lie within the negative correlation zone than control platelets); SH-SY5Y cell (membrane cholesterol significantly influences membrane beta-secretase activity in a biphasic manner, with positive correlations at higher membrane cholesterol levels, and negative correlations at lower membrane cholesterol levels. Pharmacological inhibition of SH-SY5Y beta-secretase activity results in increased membrane cholesterol levels)
Application: medicine (membrane cholesterol significantly influences membrane beta-secretase activity in a biphasic manner, with positive correlations at higher membrane cholesterol levels, and negative correlations at lower membrane cholesterol levels. Platelets from individuals with Alzheimer's disease or mild cognitive impairment are significantly more likely to lie within the negative correlation zone than control platelets. Pharmacological inhibition of SH-SY5Y beta-secretase activity results in increased membrane cholesterol levels)

Faghihi, M.A.; Modarresi, F.; Khalil, A.M.; Wood, D.E.; Sahagan, B.G.; Morgan, T.E.; Finch, C.E.; St Laurent, G.; Kenny, P.J.; Wahlestedt, C. Expression of a noncoding RNA is elevated in Alzheimers disease and drives rapid feed-forward regulation of beta-secretase (2008), Nat. Med., 14, 723-730.
Organisms: Homo sapiens, Mus musculus
Activators (+): upon exposure to various cell stressors including amyloid-beta 1-42, expression of BACE1-antisense transcript becomes elevated leading to increased BACE1 mRNA stability. BACE1 expression by BACE1-antisense transcript does not occur only at the mRNA but also at the protein level. BACE1 mRNA expression is under the control of a regulatory noncoding RNA that may drive Alzheimer's disease-associated pathophysiology. [Mus musculus, Homo sapiens]
Source tissue: cerebellum [Homo sapiens]; cerebral cortical neuron [Mus musculus, Homo sapiens]; neuron [Mus musculus, Homo sapiens]; parietal lobe [Homo sapiens]
Variants: the BACE1-antisense transcript regulates BACE1 mRNA and subsequently BACE1 protein expression in vitro and in vivo. Upon exposure to various cell stressors including amyloid-beta 1-42 , expression of BACE1-antisense becomes elevated, increasing BACE1 mRNA stability and generating additional amyloid beta 1-42 through a post-transcriptional feed-forward mechanism. BACE1-antisense concentrations are elevated in subjects with Alzheimer's disease [Homo sapiens]; the BACE1-antisense transcript regulates BACE1 mRNA and subsequently BACE1 protein expression in vitro and in vivo. Upon exposure to various cell stressors including amyloid-beta 1-42 , expression of BACE1-antisense becomes elevated, increasing BACE1 mRNA stability and generating additional amyloid beta 142 through a post-transcriptional feed-forward mechanism. BACE1-antisense concentrations are elevated in amyloid precursor protein transgenic mice [Mus musculus]
Cloning: expressed in HEK-293T cells [Homo sapiens]
Application: medicine (the BACE1-antisense transcript regulates BACE1 mRNA and subsequently BACE1 protein expression in vitro and in vivo. Upon exposure to various cell stressors including amyloid-beta 1-42 , expression of BACE1-antisense becomes elevated, increasing BACE1 mRNA stability and generating additional amyloid beta 1-42 through a post-transcriptional feed-forward mechanism. BACE1-antisense concentrations are elevated in subjects with Alzheimer's disease) [Homo sapiens]; medicine (the BACE1-antisense transcript regulates BACE1 mRNA and subsequently BACE1 protein expression in vitro and in vivo. Upon exposure to various cell stressors including amyloid-beta 1-42 , expression of BACE1-antisense becomes elevated, increasing BACE1 mRNA stability and generating additional amyloid beta 142 through a post-transcriptional feed-forward mechanism. BACE1-antisense concentrations are elevated in amyloid precursor protein transgenic mice) [Mus musculus]
Names used: BACE1 [Mus musculus, Homo sapiens]; beta-secretase-1 [Mus musculus, Homo sapiens]

Jo, D.G.; Arumugam, T.V.; Woo, H.N.; Park, J.S.; Tang, S.C.; Mughal, M.; Hyun, D.H.; Park, J.H.; Choi, Y.H.; Gwon, A.R.; Camandola, S.; Cheng, A.; Cai, H.; Song, W.; Markesbery, W.R.; Mattson, M.P. Evidence that gamma-secretase mediates oxidative stress-induced beta-secretase expression in Alzheimers disease (2008), Neurobiol. Aging, 31, 917-925.
Organisms: Homo sapiens, Mus musculus, Rattus norvegicus
Activators (+): BACE1 is increased by oxidative stress, oxidative stress fails to induce BACE1 expression in presenilin-1 (gamma-secretase)-deficient cells and in normal cells treated with gamma-secretase inhibitors, 4-hydroxy-2,3-nonenal enhances the expression of BACE1 in a gamma-secretase-dependent manner [Mus musculus, Homo sapiens, Rattus norvegicus]
Inhibitors (-): gamma-secretase affects BACE1 expression and induces an increase in protein levels in Alzheimer's disease [Homo sapiens, Mus musculus, Rattus norvegicus]
Source tissue: brain [Mus musculus, Homo sapiens, Rattus norvegicus]; brain (levels of gamma- and beta-secretase activities are greater in brain tissue samples from Alzheimer's disease patients compared to non-demented control subjects) [Homo sapiens]; cerebellum [Rattus norvegicus]; cerebral cortical neuron [Mus musculus]; fibroblast (immortalized mouse embryonic fibroblasts from wild-type, and presenilin-deficient PS1-/-, PS2-/-, PS1-/-/PS2-/- mice. Oxidative stress fails to induce BACE1 expression in presenilin-1 deficient cells) [Mus musculus]; hippocampus [Mus musculus]; neuron [Mus musculus]; parietal lobe [Rattus norvegicus]; SH-SY5Y cell [Homo sapiens]; SH-SY5Y cell (oxidative stress fails to induce BACE1 expression in cells treated with gamma-secretase inhibitors. Oxidative stress-induced beta-secretase activity and soluble beta amyloid precursor protein levels are suppressed by gamma-secretase inhibitors) [Homo sapiens]
Names used: BACE1 [Mus musculus, Homo sapiens, Rattus norvegicus]; beta-secretase [Mus musculus, Homo sapiens, Rattus norvegicus]

Zhang, Q.; Yang, G.; Li, W.; Fan, Z.; Sun, A.; Luo, J.; Ke, Z.J. Thiamine deficiency increases beta-secretase activity and accumulation of beta-amyloid peptides (2011), Neurobiol. Aging, 32, 42-53.
Organisms: Homo sapiens, Mus musculus
Natural substrates and products: amyloid precursor protein + H2O -> C-terminal fragment + soluble N-terminal fragment APPbeta [Homo sapiens]
Activators (+): in cells overexpressing amyloid precursor protein, thiamine deficiency promotes maturation of beta-site amyloid precursor protein cleaving enzyme 1, BACE1 and increases beta-secretase activity which results in elevated levels of beta-amyloid as well as beta-secretase cleaved C-terminal fragment. An inhibitor of beta-secretase efficiently reduces thiamine deficiency-induced up-regulation of amyloid beta and beta-secretase cleaved fragment. Thiamine supplementation reverses the thiamine deficiency-induced alterations. Thiamine deficiency treatment causes a significant accumulation of reactive oxygen species. Antioxidants suppress reactive oxygen species production and maturation of BACE1, as well as thiamine deficiency-induced amyloid beta accumulation. Exogenous amyloid beta1-40 enhances thiamine deficiency-induced production of reactive oxygen species [Homo sapiens]; thiamine deficiency causes amyloid beta accumulation in the brain, which is reversed by thiamine supplementation. Thiamine deficiency can promote beta-secretase activity, and the accumulation of amyloid beta subsequently exacerbates thiamine deficiency-induced oxidative stress [Mus musculus]
Expression: up-regulated (thiamine deficiency promotes maturation of BACE1 and increases beta-secretase activity after 3 days) [Homo sapiens]
Source tissue: SH-SY5Y cell [Homo sapiens]; SH-SY5Y cell (in cells overexpressing amyloid precursor protein, thiamine deficiency promotes maturation of beta-site amyloid precursor protein cleaving enzyme 1, BACE1 and increases beta-secretase activity which results in elevated levels of beta-amyloid as well as beta-secretase cleaved C-terminal fragment. An inhibitor of beta-secretase efficiently reduces thiamine deficiency-induced up-regulation of amyloid beta and beta-secretase cleaved fragment) [Homo sapiens]
Names used: BACE1 [Homo sapiens]; beta-secretase [Homo sapiens]; beta-site APP cleaving enzyme 1 [Homo sapiens]

Laws, S.M.; Eckart, K.; Friedrich, P.; Kurz, A.; Foerstl, H.; Riemenschneider, M. Lack of evidence to support the association of polymorphisms within the alpha- and beta-secretase genes (ADAM10/BACE1) with Alzheimers disease (2011), Neurobiol. Aging, 32, 541-543.
Organisms: Homo sapiens
Variants: genotyping of 11 single nucleotide polymorphisms covering the complete BACE1 gene reveals no single-marker or haplotypic association with Alzheimer's disease. Neither ADAM10 coding for alpha-secretase nor BACE1 present with any evidence to suggest that they are major candidate genes involved in conferring risk for Alzheimer's disease
Application: medicine (genotyping of 11 single nucleotide polymorphisms covering the complete BACE1 gene reveals no single-marker or haplotypic association with Alzheimer's disease. Neither ADAM10 coding for alpha-secretase nor BACE1 present with any evidence to suggest that they are major candidate genes involved in conferring risk for Alzheimer's disease)

Xiong, M.; Zhang, T.; Zhang, L.M.; Lu, S.D.; Huang, Y.L.; Sun, F.Y. Caspase inhibition attenuates accumulation of beta-amyloid by reducing beta-secretase production and activity in rat brains after stroke (2008), Neurobiol. Dis., 32, 433-441.
Organisms: Rattus norvegicus
Substrates and products: beta-amyloid precursor protein APP + H2O -> beta-amyloid protein + beta-amyloid precursor protein pre-peptide
Inhibitors (-): caspase-3 inhibitor Z-DEVD-FMK reduces BACE1 mRNA and protein levels, and inhibits its protease activity, thereby decreasing the amount of amyloid precursor protein C99 and amyloid beta in ischemic brains. Caspase-3 inhibition attenuates ischemia-induced amyloid beta-formation by reducing BACE1 production and activity; Z-DEVD-FMK (caspase-3 inhibitor Z-DEVD-FMK reduces BACE1 mRNA and protein levels, and inhibits its protease activity, thereby decreasing the amount of amyloid precursor protein C99 and beta-amyloid in ischemic brains)
Source tissue: brain; corpus striatum (BACE1 is significantly and time-dependently increased in the ipsilateral striatum); corpus striatum (changes in caspase-3, amyloid beta and BACE1 levels are detected in rat striatum on different days after middle cerebral artery occlusion using immunostaining. The positive labeled cells of activated caspase-3, amyloid beta, and BACE1 are significantly and time-dependently increased in the ipsilateral striatum)
Names used: BACE1; beta-secretase

Patey, S.J.; Edwards, E.A.; Yates, E.A.; Turnbull, J.E. Engineered heparins: novel beta-secretase inhibitors as potential Alzheimers disease therapeutics (2008), Neurodegener. Dis., 5, 197-199.
Organisms: Homo sapiens
Inhibitors (-): 2-deoxy-4-O-beta-D-glucopyranuronosyl-6-O-sulfo-2-(sulfoamino)-beta-D-glucopyranose (IC50: 0.000053 mg/ml); heparin sulfate (heparin sulfate analogue derived from porcine mucosal intestinal heparin are effective beta-secretase inhibitors, but have negligible activity as anticoagulants or as inhibitors of other aspartyl proteases structurally related to beta-secretase. The structure of the polysaccharide is important for the interaction with beta-secretase, not simply the level of sulfation or charge); [(1R,2R,4R,5S,6S)-2-hydroxy-7-sulfo-4-[(sulfooxy)methyl]-3-oxa-7-azabicyclo[4.1.0]hept-5-yl 2-O-sulfo-beta-D-glucopyranosiduronic acid]n (IC50: 0.000031 mg/ml); [2-(acetylamino)-2-deoxy-4-O-(2-O-sulfo-beta-D-glucopyranuronosyl)-beta-D-glucopyranose]n (IC50: 0.00041 mg/ml); [2-(acetylamino)-2-deoxy-4-O-beta-D-glucopyranuronosyl-6-O-sulfo-beta-D-glucopyranose]n (IC50: 0.000091 mg/ml); [2-(acetylamino)-2-deoxy-6-O-sulfo-4-O-(2-O-sulfo-beta-D-glucopyranuronosyl)-beta-D-glucopyranose]n (IC50: 0.000031 mg/ml); [2-amino-2-deoxy-6-O-sulfo-4-O-(2-O-sulfo-beta-D-glucopyranuronosyl)-beta-D-glucopyranose]n (IC50: 0.000159 mg/ml); [2-deoxy-2-(butanoylamino)-6-O-sulfo-4-O-(2-O-sulfo-beta-D-glucopyranuronosyl)-beta-D-glucopyranose]n (IC50: 0.000055 mg/ml); [2-deoxy-2-(propanoylamino)-6-O-sulfo-4-O-(2-O-sulfo-beta-D-glucopyranuronosyl)-beta-D-glucopyranose]n (IC50: 0.000053 mg/ml); [2-deoxy-2-(sulfoamino)-4-O-(2-O-sulfo-beta-D-glucopyranuronosyl)-beta-D-glucopyranose]n (IC50: 0.0001 mg/ml); [2-deoxy-4-O-(2,3-di-O-sulfo-beta-D-glucopyranuronosyl)-6-O-sulfo-2-(sulfoamino)-beta-D-glucopyranose]n (IC50: 0.000053 mg/ml); [2-deoxy-6-O-sulfo-2-(sulfoamino)-4-O-(2-O-sulfo-beta-D-glucopyranuronosyl)-beta-D-glucopyranose]n (porcine mucosal intestinal heparin, IC50: 0.000028 mg/ml)
Names used: BACE2; beta-secretase

Todd, S.; McKnight, A.J.; Liu, W.W.; Carson, R.; Heggarty, S.; McGuinness, B.; Irvine, G.B.; Craig, D.; Passmore, A.P.; Johnston, J.A. BACE1 polymorphisms do not influence platelet membrane beta-secretase activity or genetic susceptibility for Alzheimers disease in the Northern Irish population (2008), Neuromolecular Med., 10, 368-376.
Organisms: Homo sapiens
Localisation: membrane
Source tissue: blood platelet
Variants: common BACE1 polymorphisms and putatively functional variants have no significant influence on genetic susceptibility to Alzheimer's disease, or platelet beta-secretase activity, in the Caucasian Northern Irish population
Application: medicine (BACE1 polymorphisms do not influence platelet membrane beta-secretase activity or genetic susceptibility for Alzheimer's disease in the Northern Irish population); medicine (common BACE1 polymorphisms and putatively functional variants have no significant influence on genetic susceptibility to Alzheimer's disease, or platelet beta-secretase activity, in the Caucasian Northern Irish population)
Names used: BACE1; beta-secretase

Wen, Y.; Yu, W.H.; Maloney, B.; Bailey, J.; Ma, J.; Marie, I.; Maurin, T.; Wang, L.; Figueroa, H.; Herman, M.; Krishnamurthy, P.; Liu, L.; Planel, E.; Lau, L.F.; Lahiri, D.K.; Duff, K. Transcriptional regulation of beta-secretase by p25/cdk5 leads to enhanced amyloidogenic processing (2008), Neuron, 57, 680-690.
Organisms: Mus musculus
Substrates and products: H-RE(EDANS)EVNLDAEFK(dabcyl)R-OH + H2O -> ?
Activators (+): overexpression of peptide p25 leads to increased levels of BACE1 mRNA and protein in vitro and in vivo
Inhibitors (-): EMD 565788 (specific BACE1 inhibitor); CP-681301 treatment leads to significant reduction of BACE1 mRNA and protein
Cloning: expressed in HEK-293 cells and PC-12 cells
Names used: BACE1; beta-secretase

Ghosh, A.K.; Gemma, S.; Tang, J. beta-Secretase as a therapeutic target for Alzheimer's disease (2008), Neurotherapeutics, 5, 399-408.
Organisms: Homo sapiens
Substrates and products: beta-amyloid precursor protein APP + H2O -> beta-amyloid protein + beta-amyloid precursor protein pre-peptide
Inhibitors (-): (7S,12Z)-N-[(2S,4R)-2-hydroxy-4-methyl-5-[[(1S)-2-methyl-1-(phenylcarbamoyl)propyl]amino]-1-(2-methylpropyl)-5-oxopentyl]-4-(1-methylethyl)-2,5,9-trioxo-1-oxa-3,6,10-triazacyclohexadec-12-ene-7-carboxamide; 3-[(2H-tetrazol-5-ylcarbonyl)amino]alanyl-L-valyl-N-(1-benzyl-2-hydroxy-3-oxo-3-[[3-(2H-tetrazol-5-yl)phenyl]amino]propyl)leucinamide; 3-[(2H-tetrazol-5-ylcarbonyl)amino]alanyl-L-valyl-N-[1-benzyl-3-[(3,5-di-2H-tetrazol-5-ylphenyl)amino]-2-hydroxy-3-oxopropyl]leucinamide; 3-[2-amino-6-(phenylcarbonyl)quinazolin-3(4H)-yl]-N-cyclohexyl-N-methylpropanamide; 3-[5-[(1R)-1-amino-1-methyl-2-phenylethyl]-1,3,4-oxadiazol-2-yl]-N-[1-(4-fluorophenyl)ethyl]-5-[methyl(methylsulfonyl)amino]benzamide; 3-[[(5-fluoro-2,6-dioxo-1,2,3,6-tetrahydropyrimidin-4-yl)carbonyl]amino]alanyl-L-valyl-N-[(1S)-1-benzyl-2-hydroxy-3-oxo-3-[[3-(2H-tetrazol-5-yl)phenyl]amino]propyl]phenylalaninamide; 4-(2-amino-6-phenoxyquinazolin-3(4H)-yl)-N,4-dicyclohexyl-N-methylbutanamide; benzyl [2-([1-benzyl-2-hydroxy-3-[(3-methoxybenzyl)amino]propyl]amino)-2-oxo-1-[[(1-propylbutyl)sulfonyl]methyl]ethyl]carbamate; N-(2-methylpropyl)-N2-([17-[(methylsulfonyl)(propyl)amino]-2-oxo-3-azatricyclo[13.3.1.16,10]icosa-1(19),6(20),7,9,15,17-hexaen-4-yl]methyl)-L-norleucinamide; N-(tert-butoxycarbonyl)valyl-N-[(2S,4R)-2-hydroxy-4-methyl-5-([(1S)-2-methyl-1-[(1-methylethyl)carbamoyl]propyl]amino)-1-(2-methylpropyl)-5-oxopentyl]-L-methioninamide; N-[(1R,2S)-1-benzyl-2-hydroxy-3-[[3-(trifluoromethyl)benzyl]amino]propyl]-3-(1,1-dioxido-1,2-thiazinan-2-yl)-5-(ethylamino)-2-fluorobenzamide; N-[(1S)-1-[(butylsulfonyl)methyl]-2-([1-(3,5-difluorobenzyl)-3-[(3-ethylbenzyl)amino]-2-hydroxypropyl]amino)-2-oxoethyl]benzamide; N-[(1Z)-amino(butylamino)methylidene]-2-[2-(2-chlorophenyl)-5-(4-propoxyphenyl)-1H-pyrrol-1-yl]acetamide; N-[(2R)-2-amino-1-benzyl-3-fluoropropyl]-2-[[(2-methylcyclopropyl)methyl]amino]-6-[methyl[(1-methylethyl)sulfonyl]amino]pyridine-4-carboxamide; N-[(2S,4R)-2-hydroxy-4-methyl-5-([(1S)-2-methyl-1-[(2-methylpropyl)carbamoyl]propyl]amino)-1-(2-methylpropyl)-5-oxopentyl]-5-[methyl(methylsulfonyl)amino]-N'-(1-phenylethyl)benzene-1,3-dicarboxamide; N-[(5R)-5-amino-5-methyl-4,16-dioxo-14-phenyl-3-oxa-15-azatricyclo[15.3.1.17,11]docosa-1(21),7(22),8,10,17,19-hexaen-19-yl]-N-methylmethanesulfonamide; N-[1-(3,5-difluorobenzyl)-2-hydroxy-3-[(3-iodobenzyl)amino]propyl]-5-methyl-N'-propylbenzene-1,3-dicarboxamide; N-[1-(3,5-difluorobenzyl)-2-hydroxy-3-[(3-methoxybenzyl)amino]propyl]-5-methyl-N'-propylbenzene-1,3-dicarboxamide; N1-[1-(3,5-difluorobenzyl)-2-hydroxy-3-[(3-methoxybenzyl)amino]propyl]-N3-propylbenzene-1,3,5-tricarboxamide; N1-[1-(3,5-difluorobenzyl)-3-[(3-ethylbenzyl)amino]-2-hydroxypropyl]-N3-propylbenzene-1,3,5-tricarboxamide; N2-[(2R,4S)-5-[[N-[[(2,5-dimethyl-1,3-oxazol-4-yl)methoxy]carbonyl]-3-(methylsulfonyl)-L-alanyl]amino]-4-hydroxy-2,7-dimethyloctanoyl]-N-(2-methylpropyl)-L-valinamide; N2-[(2R,4S)-5-[[N-[[(3,5-dimethyl-1H-pyrazol-1-yl)methoxy]carbonyl]-3-(methylsulfonyl)-L-alanyl]amino]-4-hydroxy-2,7-dimethyloctanoyl]-N-(2-methylpropyl)-L-valinamide; OM00-3; OM99-2; [3-([1-benzyl-2-hydroxy-3-[(1-methylethyl)amino]propyl]carbamoyl)-5-[(1-phenylethyl)carbamoyl]phenyl]methylsulfamic acid; [3-([1-benzyl-2-hydroxy-3-[(3-methylbenzyl)amino]propyl]carbamoyl)-5-[[(2,5-dimethyl-1,3-oxazol-4-yl)methyl]carbamoyl]phenyl]methylsulfamic acid; [3-[(1-[1-hydroxy-2-[(3-methoxybenzyl)amino]ethyl]-3-methylbutyl)carbamoyl]-5-[(1-phenylethyl)carbamoyl]phenyl]methylsulfamic acid
Ki: 0.00000012 mM for N2-[(2R,4S)-5-[[N-[[(2,5-dimethyl-1,3-oxazol-4-yl)methoxy]carbonyl]-3-(methylsulfonyl)-L-alanyl]amino]-4-hydroxy-2,7-dimethyloctanoyl]-N-(2-methylpropyl)-L-valinamide; 0.0000003 mM for OM00-3; 0.0000003 mM for N2-[(2R,4S)-5-[[N-[[(3,5-dimethyl-1H-pyrazol-1-yl)methoxy]carbonyl]-3-(methylsulfonyl)-L-alanyl]amino]-4-hydroxy-2,7-dimethyloctanoyl]-N-(2-methylpropyl)-L-valinamide; 0.0000011 mM for N-[(2S,4R)-2-hydroxy-4-methyl-5-([(1S)-2-methyl-1-[(2-methylpropyl)carbamoyl]propyl]amino)-1-(2-methylpropyl)-5-oxopentyl]-5-[methyl(methylsulfonyl)amino]-N'-(1-phenylethyl)benzene-1,3-dicarboxamide; 0.0000018 mM for OM99-2; 0.000011 mM for 4-(2-amino-6-phenoxyquinazolin-3(4H)-yl)-N,4-dicyclohexyl-N-methylbutanamide; 0.000014 mM for (7S,12Z)-N-[(2S,4R)-2-hydroxy-4-methyl-5-[[(1S)-2-methyl-1-(phenylcarbamoyl)propyl]amino]-1-(2-methylpropyl)-5-oxopentyl]-4-(1-methylethyl)-2,5,9-trioxo-1-oxa-3,6,10-triazacyclohexadec-12-ene-7-carboxamide; 0.000425 mM for [3-([1-benzyl-2-hydroxy-3-[(1-methylethyl)amino]propyl]carbamoyl)-5-[(1-phenylethyl)carbamoyl]phenyl]methylsulfamic acid; 0.000552 mM for [3-([1-benzyl-2-hydroxy-3-[(3-methylbenzyl)amino]propyl]carbamoyl)-5-[[(2,5-dimethyl-1,3-oxazol-4-yl)methyl]carbamoyl]phenyl]methylsulfamic acid; 0.0009 mM for 3-[2-amino-6-(phenylcarbonyl)quinazolin-3(4H)-yl]-N-cyclohexyl-N-methylpropanamide; 0.000916 mM for [3-[(1-[1-hydroxy-2-[(3-methoxybenzyl)amino]ethyl]-3-methylbutyl)carbamoyl]-5-[(1-phenylethyl)carbamoyl]phenyl]methylsulfamic acid
IC50: 0.0000012 mM for 3-[(2H-tetrazol-5-ylcarbonyl)amino]alanyl-L-valyl-N-[1-benzyl-3-[(3,5-di-2H-tetrazol-5-ylphenyl)amino]-2-hydroxy-3-oxopropyl]leucinamide; 0.000002 mM for N-[(5R)-5-amino-5-methyl-4,16-dioxo-14-phenyl-3-oxa-15-azatricyclo[15.3.1.17,11]docosa-1(21),7(22),8,10,17,19-hexaen-19-yl]-N-methylmethanesulfonamide; 0.000002 mM for N-[(1S)-1-[(butylsulfonyl)methyl]-2-([1-(3,5-difluorobenzyl)-3-[(3-ethylbenzyl)amino]-2-hydroxypropyl]amino)-2-oxoethyl]benzamide; 0.0000048 mM for 3-[(2H-tetrazol-5-ylcarbonyl)amino]alanyl-L-valyl-N-(1-benzyl-2-hydroxy-3-oxo-3-[[3-(2H-tetrazol-5-yl)phenyl]amino]propyl)leucinamide; 0.000005 mM for N-[1-(3,5-difluorobenzyl)-2-hydroxy-3-[(3-iodobenzyl)amino]propyl]-5-methyl-N'-propylbenzene-1,3-dicarboxamide; 0.000005 mM for N-[(1R,2S)-1-benzyl-2-hydroxy-3-[[3-(trifluoromethyl)benzyl]amino]propyl]-3-(1,1-dioxido-1,2-thiazinan-2-yl)-5-(ethylamino)-2-fluorobenzamide; 0.0000056 mM for 3-[[(5-fluoro-2,6-dioxo-1,2,3,6-tetrahydropyrimidin-4-yl)carbonyl]amino]alanyl-L-valyl-N-[(1S)-1-benzyl-2-hydroxy-3-oxo-3-[[3-(2H-tetrazol-5-yl)phenyl]amino]propyl]phenylalaninamide; 0.000049 mM for N-[(2R)-2-amino-1-benzyl-3-fluoropropyl]-2-[[(2-methylcyclopropyl)methyl]amino]-6-[methyl[(1-methylethyl)sulfonyl]amino]pyridine-4-carboxamide; 0.000076 mM for N-(2-methylpropyl)-N2-([17-[(methylsulfonyl)(propyl)amino]-2-oxo-3-azatricyclo[13.3.1.16,10]icosa-1(19),6(20),7,9,15,17-hexaen-4-yl]methyl)-L-norleucinamide; 0.00011 mM for N-[(1Z)-amino(butylamino)methylidene]-2-[2-(2-chlorophenyl)-5-(4-propoxyphenyl)-1H-pyrrol-1-yl]acetamide; 0.00012 mM for 3-[5-[(1R)-1-amino-1-methyl-2-phenylethyl]-1,3,4-oxadiazol-2-yl]-N-[1-(4-fluorophenyl)ethyl]-5-[methyl(methylsulfonyl)amino]benzamide
Localisation: cell surface (beta-secretase is a type 1 transmembrane protein present at the cell surface)
Application: medicine (beta-secretase is a therapeutic target for Alzheimer's disease)
Names used: BACE1; beta-secretase